Possible Homo sapiens genes, matched automatically to the figure's text: MT-CO1, MT-CO2, LTA

Caption: Outline of the pathway of eicosanoid synthesis from arachidonic acid. COX, cyclooxygenase; HETE, hydroxieicosatetraenoic; HpETE, hydroxiperoxyeicosatetraenoic; LOX, lipoxygenase; LT, leukotriene; PG, prostaglandin; TX, thromboxane.
Paper: Nutrition Therapy, Glucose Control, and Brain Metabolism in Traumatic Brain Injury: A Multimodal Monitoring Approach. Pedro Kurtz, et al. Front Neurosci. 2020;14:190. PMC7105880, F1
Pathway figure: Outline of the pathway of eicosanoid synthesis from arachidonic acid
